Pentose phosphate pathway in Geobacillus sp. (strain WCH70)

Class: Carbohydrate degradation

Sub-pathway: D-glyceraldehyde 3-phosphate and beta-D-fructose 6-phosphate from D-ribose 5-phosphate and D-xylulose 5-phosphate (non-oxidative stage)
Step 2 of 3: Transaldolase, gene tal (GWCH70_3332), UniProt C5D9P4, EC 2.2.1.2
  D-sedoheptulose 7-phosphate + D-glyceraldehyde 3-phosphate = D-erythrose 4-phosphate + beta-D-fructose 6-phosphate [RHEA:17053]
  Location: Cytoplasm
  Function: Transaldolase involved in the non-oxidative phase in the pentose phosphate pathway. Catalyzes the reversible conversion of sedoheptulose-7-phosphate and D-glyceraldehyde 3-phosphate into erythrose-4-phosphate and beta-D-fructose 6-phosphate. Transaldolase is important for the balance of metabolites in the pentose-phosphate pathway.
  Evidence for the pathway: by sequence model
